T-box(Ile) regulon
Clostridium novyi NT, RegPrecise 3

Biological process: Amino acid metabolism
Effector: Ile-tRNA
Regulator family: RF00230
Regulog: T-box(Ile) - Clostridiaceae
Regulator type: RNA regulatory element
Size: 5 genes in 3 operons
Method: comparative genomics reconstruction; positions are relative to the first gene's start codon

Regulated operons:
Operon ileS
  Element: ATTAATAACTATGAA... at -337 (score 83)
  ileS (NT01CX_0646): Isoleucyl-tRNA synthetase (EC 6.1.1.5)
Operon ilvC-ilvB-ilvE
  Element: GAAAAACGAAGACGG... at -482 (score 101.2); GAAAAACGAAGACGG... at -246 (score 104.1)
  ilvC (NT01CX_2028): Ketol-acid reductoisomerase (EC 1.1.1.86)
  ilvB (NT01CX_2029): Acetolactate synthase large subunit (EC 2.2.1.6)
  ilvE (NT01CX_2030): Branched-chain amino acid aminotransferase (EC 2.6.1.42)
Operon brnQ
  Element: TAAATTCTATGAAGA... at -386 (score 110.7)
  brnQ (NT01CX_1315): Branched-chain amino acid transport system carrier protein
